Pathway figure: Dysregulated myokines and signaling pathways in skeletal muscle dysfunction in a cigarette smoke–induced model of chronic obstructive pulmonary disease
Paper: Dysregulated myokines and signaling pathways in skeletal muscle dysfunction in a cigarette smoke–induced model of chronic obstructive pulmonary disease. Lijiao Zhang, et al. Front Physiol. 2022;13:929926. PMC9454092, F6
Candidate Homo sapiens genes, from OCR of the figure and alias matching: SMAD4, SMAD2, SMAD3, MSTN, CS
Candidate Mus musculus genes, from OCR of the figure and alias matching: Fndc5, Smad4, Smad2, Smad3, Mstn, Cs

Caption: Graphic summary. On the one hand, cigarette smoke extract (CSE) exposure could enhance myostatin (Mstn) production through the Erk1/2 pathway, which further activated the Smad3/PGC-1α pathway, and negatively regulated Fndc5 production. On the other hand, CSE exposure might partially and directly decrease the expression of Fndc5. TEW-7197, a selective TGF-β receptor ALK4/ALK5 inhibitor that can stop Mstn binding to its receptor. SIS3, a specific Smad3 inhibitor by inhibiting Smad3 phosphorylation to suppress Smad3 signaling pathway. U0126, a specific inhibitor of Erk1/2.
